Transcription factor: JUND (JunD proto-oncogene, AP-1 transcription factor subunit)
Organism: Homo sapiens
Source: CollecTRI
Content: signed transcription factor to target gene interactions collected from curated and text-mined resources

Activated targets (46):
- AGT (angiotensinogen): ExTRI, NTNU curated; PMID 19211927
- CCL5 (C-C motif chemokine ligand 5): CytReg, DoRothEA-A, ExTRI, HTRI, TRRUST; PMID 10760799, 19828633
- CCND1 (cyclin D1): ExTRI, TRRUST; PMID 18174238, 20220142
- CCR4 (C-C motif chemokine receptor 4): ExTRI, TRRUST; PMID 18071306, 22493372
- CDKN1A (cyclin dependent kinase inhibitor 1A): ExTRI, NTNU curated, TRRUST; PMID 10506225, 12198703
- CXCL8 (C-X-C motif chemokine ligand 8): CytReg, ExTRI; PMID 11973337, 14686613
- FGFBP1 (fibroblast growth factor binding protein 1): ExTRI, NTNU curated, TRRUST; PMID 10753873
- FOSL1 (FOS like 1, AP-1 transcription factor subunit): DoRothEA-A, ExTRI, SIGNOR, TRRUST; PMID 13679379, 23319049
- FTMT (ferritin mitochondrial): ExTRI, NTNU curated; PMID 16007120, 17565989
- GADD45A (growth arrest and DNA damage inducible alpha): DoRothEA-A, ExTRI, HTRI, TRRUST; PMID 17084916, 21734453
- GAST (gastrin): ExTRI, TRRUST; PMID 21852362
- GCM1 (GCM transcription factor 1): ExTRI, NTNU curated; PMID 22174410
- IBSP (integrin binding sialoprotein): ExTRI, NTNU curated; PMID 18088579, 22492284
- IL11 (interleukin 11): CytReg, ExTRI; PMID 12929935, 19665600, 20927330, 21931225, 24036113, 7806493, 9488674
- IL2 (interleukin 2): CytReg, ExTRI; PMID 11685114, 1737937, 7989759
- IL21 (interleukin 21): CytReg; PMID 19617351
- IL5 (interleukin 5): CytReg, ExTRI, TRRUST; PMID 10491186, 8120390
- IL6 (interleukin 6): CytReg, ExTRI, GEREDB, TRRUST; PMID 10037779, 11337499, 11886848, 12727841, 24676671
- ITGAX (integrin subunit alpha X): ExTRI, GEREDB, NTNU curated; PMID 12576324, 22990073
- IVL (involucrin): DoRothEA-A, ExTRI, GEREDB, HTRI, NTNU curated, TRRUST; PMID 10816578, 11254751, 17205062, 17882273, 7759510
- JUNB (JunB proto-oncogene, AP-1 transcription factor subunit): ExTRI, NTNU curated; PMID 1738590
- JUND (JunD proto-oncogene, AP-1 transcription factor subunit): ExTRI, GOA; PMID 10347197, 10523647, 12198703, 21640331, 22174410, 8922393, 9602173, 9739985
- LYPD3 (LY6/PLAUR domain containing 3): GEREDB; PMID 17278103
- MMP13 (matrix metallopeptidase 13): ExTRI, GEREDB, NTNU curated, TFactS; PMID 10779518, 14686613, 16144844
- MYB (MYB proto-oncogene, transcription factor): ExTRI, GEREDB, NTNU curated, TRRUST; PMID 1527086, 18071306, 22493372
- MYC (MYC proto-oncogene, bHLH transcription factor): ExTRI, NTNU curated, Pavlidis2021; PMID 14523011, 21835891
- NOS2 (nitric oxide synthase 2): ExTRI, TRRUST; PMID 12788789, 14686613
- NQO1 (NAD(P)H quinone dehydrogenase 1): ExTRI, GEREDB, NTNU curated, TRRUST; PMID 11035254
- NR4A1 (nuclear receptor subfamily 4 group A member 1): ExTRI, NTNU curated; PMID 10567637, 11719525, 16264271, 7969116
- PENK (proenkephalin): ExTRI, GEREDB; PMID 1719551, 8152431
- PES1 (pescadillo ribosomal biogenesis factor 1): ExTRI, NTNU curated; PMID 22860098
- PLAU (plasminogen activator, urokinase): GEREDB; PMID 8547215
- PLAUR (plasminogen activator, urokinase receptor): DoRothEA-A, ExTRI, HTRI, NTNU curated, TRRUST; PMID 10471035, 11234878, 15040011, 17510314, 8798512
- PTGS2 (prostaglandin-endoperoxide synthase 2): TRRUST; PMID 9620167
- RASSF10 (Ras association domain family member 10): ExTRI, NTNU curated; PMID 23552700
- SAT1 (spermidine/spermine N1-acetyltransferase 1): ExTRI, HTRI, NTNU curated; PMID 20460526
- SERPINE1 (serpin family E member 1): ExTRI, NTNU curated; PMID 20351105
- SOX4 (SRY-box transcription factor 4): ExTRI, NTNU curated, TRRUST; PMID 23482931
- SPP1 (secreted phosphoprotein 1): TFactS; PMID 20587945, 20965237, 21276840, 21467818
- TCIRG1 (T cell immune regulator 1, ATPase H+ transporting V0 subunit a3): ExTRI, NTNU curated; PMID 17419679
- TERT (telomerase reverse transcriptase): ExTRI, GEREDB, NTNU curated; PMID 16135795, 18078517, 24872589
- TGFB1 (transforming growth factor beta 1): CytReg, ExTRI, TFactS, TRRUST; PMID 10843986, 16896927, 19211927, 21515915
- TH (tyrosine hydroxylase): ExTRI, NTNU curated; PMID 12181441
- TIMP1 (TIMP metallopeptidase inhibitor 1): ExTRI, NTNU curated, TRRUST; PMID 10051488, 11337499, 12525489, 15860571, 17133482
- TNF (tumor necrosis factor): CytReg, ExTRI; PMID 9030359, 9826775
- TNFSF10 (TNF superfamily member 10): ExTRI, NTNU curated; PMID 18644981

Repressed targets (7):
- APOC3 (apolipoprotein C3): GEREDB; PMID 9760243
- CDK2 (cyclin dependent kinase 2): ExTRI, GEREDB; PMID 17253961
- CDK4 (cyclin dependent kinase 4): ExTRI, NTNU curated; PMID 17253961, 20181929
- ITGAV (integrin subunit alpha V): TRRUST; PMID 23319049
- ITGB3 (integrin subunit beta 3): TRRUST; PMID 23319049
- NPPA (natriuretic peptide A): ExTRI, NTNU curated; PMID 16690042
- RHOH (ras homolog family member H): ExTRI, HTRI, NTNU curated; PMID 21473742

Targets with no sign in the literature, counted as activated by default (55):
- PRKCQ (protein kinase C theta): ExTRI; PMID 16264271
- DDX53 (DEAD-box helicase 53): ExTRI; PMID 20220142
- OGA (O-GlcNAcase): ExTRI; PMID 22174410
- NTS (neurotensin): TRRUST; PMID 7791794
- MMP12 (matrix metallopeptidase 12): HTRI; PMID 12622720
- PDGFRB (platelet derived growth factor receptor beta): ExTRI; PMID 17325341
- CD40LG (CD40 ligand): DoRothEA-A, HTRI, TRRUST; PMID 11160303
- NGF (nerve growth factor): ExTRI; PMID 11905996, 7969116
- HSD17B1 (hydroxysteroid 17-beta dehydrogenase 1): ExTRI; PMID 11719525
- TNFSF11 (TNF superfamily member 11): ExTRI; PMID 17419679
- CD2AP (CD2 associated protein): ExTRI; PMID 19095050
- F3 (coagulation factor III, tissue factor): ExTRI, GEREDB, NTNU curated, TRRUST; PMID 11057875, 19276240, 7547979
- SPI1 (Spi-1 proto-oncogene): ExTRI; PMID 9178763
- DNAJB4 (DnaJ heat shock protein family (Hsp40) member B4): HTRI; PMID 17510411
- BCL6 (BCL6 transcription repressor): TRRUST; PMID 18071306, 22493372
- HMOX1 (heme oxygenase 1): ExTRI, NTNU curated; PMID 17204476, 20833713
- AKR1B15 (aldo-keto reductase family 1 member B15): ExTRI; PMID 10775801
- CYP19A1 (cytochrome P450 family 19 subfamily A member 1): ExTRI; PMID 21393445
- GCLC (glutamate-cysteine ligase catalytic subunit): TRRUST; PMID 16054171
- IL1A (interleukin 1 alpha): ExTRI; PMID 7806493
- CYP2C9 (cytochrome P450 family 2 subfamily C member 9): ExTRI; PMID 24830941
- MDM2 (MDM2 proto-oncogene): TRRUST; PMID 18071306, 22493372
- CSTA (cystatin A): DoRothEA-A, HTRI, TRRUST; PMID 9651321
- ALAS2 (5'-aminolevulinate synthase 2): ExTRI; PMID 12433930
- PTN (pleiotrophin): ExTRI; PMID 16199533
- TLR1 (toll like receptor 1): ExTRI, NTNU curated; PMID 17664270
- GCKR (glucokinase regulator): ExTRI; PMID 23482931
- CYP11B1 (cytochrome P450 family 11 subfamily B member 1): ExTRI; PMID 9746364
- TJP1 (tight junction protein 1): ExTRI; PMID 18562690
- RABEP2 (rabaptin, RAB GTPase binding effector protein 2): ExTRI; PMID 8738155
- LORICRIN (loricrin cornified envelope precursor protein): GEREDB; PMID 20184865
- EGF (epidermal growth factor): ExTRI; PMID 12193410, 1738590
- HPGDS (hematopoietic prostaglandin D synthase): ExTRI; PMID 8617242
- GCLM (glutamate-cysteine ligase modifier subunit): HTRI; PMID 10441483
- LY6K (lymphocyte antigen 6 family member K): ExTRI; PMID 22988241
- GSTK1 (glutathione S-transferase kappa 1): ExTRI; PMID 8617242
- IL3 (interleukin 3): CytReg, TRRUST; PMID 8228815, 8704203
- CLU (clusterin): DoRothEA-A, HTRI, TRRUST; PMID 10406964
- HBZ (hemoglobin subunit zeta): ExTRI; PMID 22553204, 22696638, 24872589
- GABRB3 (gamma-aminobutyric acid type A receptor subunit beta3): ExTRI; PMID 23319049
- NQO2 (N-ribosyldihydronicotinamide:quinone dehydrogenase 2): DoRothEA-A, HTRI, TRRUST; PMID 16545679
- ERBB2 (erb-b2 receptor tyrosine kinase 2): TRRUST; PMID 10698518
- BGLAP (bone gamma-carboxyglutamate protein): ExTRI, NTNU curated; PMID 17308994
- MAPK8 (mitogen-activated protein kinase 8): ExTRI; PMID 12226747, 21734453
- MMP9 (matrix metallopeptidase 9): ExTRI, GEREDB, NTNU curated; PMID 20816750, 9136992
- LILRB1 (leukocyte immunoglobulin like receptor B1): ExTRI; PMID 24038602
- CEBPZ (CCAAT enhancer binding protein zeta): ExTRI; PMID 10779518
- PLAT (plasminogen activator, tissue type): TRRUST; PMID 9851700
- IL1B (interleukin 1 beta): ExTRI; PMID 14686613, 23398888
- POSTN (periostin): ExTRI; PMID 8065334
- TP53BP1 (tumor protein p53 binding protein 1): ExTRI; PMID 11007452
- DBH (dopamine beta-hydroxylase): ExTRI, GEREDB; PMID 9727025
- MAPK1 (mitogen-activated protein kinase 1): ExTRI; PMID 12226747, 21734453
- SFTPD (surfactant protein D): TRRUST; PMID 10915785
- TSPOAP1 (TSPO associated protein 1): ExTRI; PMID 1527086
